Pathway figure: Terpenoid biosynthesis: the MVA and MEP pathways
Paper: Biosynthetic Pathway of Insect Juvenile Hormone III in Cell Suspension Cultures of the Sedge Cyperus iria. Jacqueline C. Bede, et al. Plant Physiol. 2001 Oct;127(2):584-593. PMC125093, F1

Caption: Terpenoid biosynthesis: the MVA and MEP pathways. Mevinolin is an inhibitor of 3-hydroxy-3-methylglutaryl (HMG)-coenzyme A (CoA) reductase, a key regulatory enzyme in the MVA pathway. Fosmidomycin inhibits 1-deoxy-d-xylulose 5-phosphate reductoisomerase in the MEP pathway.
